# Metabolic pathways (part 38 of 40)
KEGG reference pathway map01100

Further reactions:
- Dibenzofuran <=> 2,2',3-Trihydroxybiphenyl. Reaction R05434: Dibenzofuran + Oxygen + NADH + H+ <=> 2,2',3-Trihydroxybiphenyl + NAD+ [EC 1.14.12.-]. Catalysed by dibenzofuran dioxygenase subunit alpha (dbfA1, K14599); dibenzofuran dioxygenase subunit beta (dbfA2, K14600); dibenzofuran dioxygenase subunit alpha (dxnA1, K22715); dibenzofuran dioxygenase subunit beta (dxnA2, K22716).
- 2,2',3-Trihydroxybiphenyl <=> 2-Hydroxy-6-oxo-6-(2-hydroxyphenyl)-hexa-2,4-dienoate. Reaction R05411: 2,2',3-Trihydroxybiphenyl + Oxygen <=> 2-Hydroxy-6-oxo-6-(2-hydroxyphenyl)-hexa-2,4-dienoate [EC 1.13.11.-]. Catalysed by 2,2',3-trihydroxybiphenyl dioxygenase (dbfB, K15749).
- 2-Hydroxy-6-oxo-6-(2-hydroxyphenyl)-hexa-2,4-dienoate <=> Salicylate + 2-Hydroxy-2,4-pentadienoate. Reaction R05360: 2-Hydroxy-6-oxo-6-(2-hydroxyphenyl)-hexa-2,4-dienoate + H2O <=> Salicylate + 2-Hydroxy-2,4-pentadienoate [EC 3.7.1.-]. Catalysed by 2-hydroxy-6-oxo-6-(2-hydroxyphenoxy)-hexa-2,4-dienoate hydrolase (dxnB, K22717).
- Dibenzo-p-dioxin <=> 2,2',3-Trihydroxydiphenylether. Reaction R05439: Dibenzo-p-dioxin + Oxygen + NADH + H+ <=> 2,2',3-Trihydroxydiphenylether + NAD+ [EC 1.14.12.-]. Catalysed by dibenzofuran dioxygenase subunit alpha (dbfA1, K14599); dibenzofuran dioxygenase subunit beta (dbfA2, K14600); dibenzofuran dioxygenase subunit alpha (dxnA1, K22715); dibenzofuran dioxygenase subunit beta (dxnA2, K22716).
- 2,2',3-Trihydroxydiphenylether <=> 2-Hydroxy-6-oxo-6-(2-hydroxyphenoxy)-hexa-2,4-dienoate. Reaction R05413: 2,2',3-Trihydroxydiphenylether + Oxygen <=> 2-Hydroxy-6-oxo-6-(2-hydroxyphenoxy)-hexa-2,4-dienoate [EC 1.13.11.-]. Catalysed by 2,2',3-trihydroxybiphenyl dioxygenase (dbfB, K15749).
- 2-Hydroxy-6-oxo-6-(2-hydroxyphenoxy)-hexa-2,4-dienoate <=> Catechol + 2-Hydroxymuconate. Reaction R05361: 2-Hydroxy-6-oxo-6-(2-hydroxyphenoxy)-hexa-2,4-dienoate + H2O <=> 2-Hydroxymuconate + Catechol [EC 3.7.1.-]. Catalysed by 2-hydroxy-6-oxo-6-(2-hydroxyphenoxy)-hexa-2,4-dienoate hydrolase (dxnB, K22717).
- 4-Chlorophenol <=> 4-Chlorocatechol. Reaction R05441: 4-Chlorophenol + Oxygen + NADPH + H+ <=> 4-Chlorocatechol + NADP+ + H2O [EC 1.14.13.20]. Catalysed by 2,4-dichlorophenol 6-monooxygenase (tfdB, K10676).
- 4-Chlorocatechol <=> 5-Chloro-2-hydroxymuconic semialdehyde. Reaction R05406: 4-Chlorocatechol + Oxygen <=> 5-Chloro-2-hydroxymuconic semialdehyde [EC 1.13.11.2]. Catalysed by catechol 2,3-dioxygenase (dmpB, xylE, K00446); catechol 2,3-dioxygenase (catE, K07104).
- 5-Chloro-2-hydroxymuconic semialdehyde <=> 2-Hydroxymuconate semialdehyde. Reaction R05504: 5-Chloro-2-hydroxymuconic semialdehyde + H+ <=> 2-Hydroxymuconate semialdehyde + Cl- [EC 1.97.1.-].
- 2,4-Dichlorobenzoate <=> 2,4-Dichlorobenzoyl-CoA. Reaction R05451: CoA + ATP + 2,4-Dichlorobenzoate <=> Diphosphate + 2,4-Dichlorobenzoyl-CoA + AMP [EC 6.2.1.-].
- 2,4-Dichlorobenzoyl-CoA <=> 4-Chlorobenzoyl-CoA. Reaction R05276: 4-Chlorobenzoyl-CoA + Hydrochloric acid + NADP+ <=> 2,4-Dichlorobenzoyl-CoA + NADPH + H+ [EC 1.21.1.2]. Enzyme: 2,4-dichlorobenzoyl-CoA reductase.
- 1,3,4,6-Tetrachloro-1,4-cyclohexadiene <=> 1,2,4-Trichlorobenzene. Reaction R05483: 1,2,4-Trichlorobenzene + Hydrochloric acid <=> 1,3,4,6-Tetrachloro-1,4-cyclohexadiene. Non-enzymatic.
- 1,2,4-Trichlorobenzene <=> 3,4,6-Trichloro-cis-1,2-dihydroxycyclohexa-3,5-diene. Reaction R06831: 1,2,4-Trichlorobenzene + NADH + H+ + Oxygen <=> 3,4,6-Trichloro-cis-1,2-dihydroxycyclohexa-3,5-diene + NAD+ [EC 1.14.12.26]. Catalysed by benzene/toluene/chlorobenzene dioxygenase subunit alpha (todC1, bedC1, K03268); benzene/toluene/chlorobenzene dioxygenase subunit beta (todC2, bedC2, K16268); benzene/toluene/chlorobenzene dioxygenase ferredoxin component (todB, tcbAc, K18089); benzene/toluene/chlorobenzene dioxygenase ferredoxin reductase component (todA, tcbAd, K18090).
- 3,4,6-Trichloro-cis-1,2-dihydroxycyclohexa-3,5-diene <=> 3,4,6-Trichlorocatechol. Reaction R06832: 3,4,6-Trichloro-cis-1,2-dihydroxycyclohexa-3,5-diene + NAD+ <=> 3,4,6-Trichlorocatechol + NADH + H+ [EC 1.3.1.119]. Catalysed by cis-1,2-dihydrobenzene-1,2-diol/chlorobenzene dihydrodiol dehydrogenase (todD, tcbB, K16269).
- Styrene <=> (S)-2-Phenyloxirane. Reaction R05488: Styrene + FADH2 + Oxygen <=> (S)-2-Phenyloxirane + FAD + H2O [EC 1.14.14.11]. Catalysed by styrene monooxygenase (styA, K14481); styrene monooxygenase reductase component (styB, K14482).
- Reaction R10697: (S)-2-Phenyloxirane <=> Phenylacetaldehyde [EC 5.3.99.7]. Catalysed by styrene-oxide isomerase (styC, K18312).
- Tetrachloroethene <=> Trichloroethene. Reaction R05499: Tetrachloroethene + 2 H+ <=> Trichloroethene + Hydrochloric acid [EC 1.21.99.5]. Catalysed by tetrachloroethene reductive dehalogenase (pceA, K21647); tetrachloroethene reductive dehalogenase membrane anchor (pceB, K21648).
- Trichloroethene <=> trans-1,2-Dichloroethene. Reaction R05500: Trichloroethene + 2 H+ <=> trans-1,2-Dichloroethene + Hydrochloric acid [EC 1.21.99.5]. Catalysed by tetrachloroethene reductive dehalogenase (pceA, K21647); tetrachloroethene reductive dehalogenase membrane anchor (pceB, K21648).
- trans-1,2-Dichloroethene <=> Vinyl chloride. Reaction R05502: trans-1,2-Dichloroethene + 2 H+ <=> Vinyl chloride + Hydrochloric acid [EC 1.97.1.-].
- Vinyl chloride <=> Ethylene. Reaction R05498: Vinyl chloride + 2 H+ <=> Ethylene + Hydrochloric acid [EC 1.97.1.-].
- Trichloroethene <=> cis-1,2-Dichloroethene. Reaction R05501: Trichloroethene + 2 H+ <=> cis-1,2-Dichloroethene + Hydrochloric acid [EC 1.21.99.5]. Catalysed by tetrachloroethene reductive dehalogenase (pceA, K21647); tetrachloroethene reductive dehalogenase membrane anchor (pceB, K21648).
- cis-1,2-Dichloroethene <=> Vinyl chloride. Reaction R05503: cis-1,2-Dichloroethene + 2 H+ <=> Vinyl chloride + Hydrochloric acid [EC 1.97.1.-].
- Atrazine <=> Hydroxyatrazine. Reaction R05558: Atrazine + H2O <=> Hydroxyatrazine + Hydrochloric acid [EC 3.8.1.8]. Catalysed by atrazine chlorohydrolase (atzA, K05394).
- Hydroxyatrazine <=> N-Isopropylammelide. Reaction R05559: Hydroxyatrazine + H2O <=> N-Isopropylammelide + Ethylamine [EC 3.5.4.43]. Catalysed by hydroxydechloroatrazine ethylaminohydrolase (atzB, K03382).
- N-Isopropylammelide <=> Cyanuric acid. Reaction R05560: N-Isopropylammelide + H2O <=> Cyanuric acid + Isopropylamine [EC 3.5.4.42]. Catalysed by N-isopropylammelide isopropylaminohydrolase (atzC, K08710).
- Cyanuric acid <=> 1-Carboxybiuret. Reaction R12332: Cyanuric acid + H2O <=> 1-Carboxybiuret [EC 3.5.2.15]. Catalysed by cyanuric acid amidohydrolase (atzD, K03383).
- 1-Carboxybiuret <=> Urea-1,3-dicarboxylate. Reaction R12333: 1-Carboxybiuret + H2O <=> Urea-1,3-dicarboxylate + Ammonia [EC 3.5.1.131]. Catalysed by 1-carboxybiuret hydrolase (atzE, K19837).
- Urea-1,3-dicarboxylate <=> Urea-1-carboxylate. Reaction R12334: Urea-1,3-dicarboxylate <=> Urea-1-carboxylate + CO2.
- 1-Carboxybiuret <=> Biuret. Reaction R12335: 1-Carboxybiuret <=> Biuret + CO2. Non-enzymatic.
- Biuret <=> Urea-1-carboxylate. Reaction R05563: Biuret + H2O <=> Urea-1-carboxylate + Ammonia [EC 3.5.1.84]. Catalysed by biuret amidohydrolase (biuH, K23359).
- D-Arabitol <=> D-Xylulose. Reaction R05604: D-Arabitol + NAD+ <=> D-Xylulose + NADH + H+ [EC 1.1.1.11]. Catalysed by D-arabinitol 4-dehydrogenase (dalD, K00007).
- D-Galactarate <=> 5-Dehydro-4-deoxy-D-glucarate. Reaction R05608: D-Galactarate <=> 5-Dehydro-4-deoxy-D-glucarate + H2O [EC 4.2.1.42]. Catalysed by galactarate dehydratase (garD, K01708); L-talarate/galactarate dehydratase (talrD-galrD, K20023).
- Reduced riboflavin <=> Riboflavin. Reaction R05707: Reduced riboflavin + NADP+ <=> Riboflavin + NADPH + H+ [EC 1.5.1.30, 1.5.1.41]. Catalysed by NAD(P)H-flavin reductase (fre, ubiB, K05368); biliverdin reductase / flavin reductase (BLVRB, K05901).
- 1-Phosphatidyl-1D-myo-inositol 3,5-bisphosphate <=> 1-Phosphatidyl-1D-myo-inositol 3-phosphate. Reaction R05802: ATP + 1-Phosphatidyl-1D-myo-inositol 3-phosphate <=> ADP + 1-Phosphatidyl-1D-myo-inositol 3,5-bisphosphate [EC 2.7.1.150]. Catalysed by 1-phosphatidylinositol-3-phosphate 5-kinase (PIKFYVE, FAB1, K00921).
- Cobalt-precorrin 3 <=> Cobalt-precorrin 4. Reaction R05809: Cobalt-precorrin 3 + S-Adenosyl-L-methionine <=> Cobalt-precorrin 4 + S-Adenosyl-L-homocysteine [EC 2.1.1.131]. Catalysed by precorrin-3B C17-methyltransferase / cobalt-factor III methyltransferase (cobJ, cbiH, K05934); precorrin-2 C20-methyltransferase / precorrin-3B C17-methyltransferase (cobIJ, K13540); cobalt-precorrin 5A hydrolase / cobalt-factor III methyltransferase / precorrin-3B C17-methyltransferase (cbiGH-cobJ, K13541).
- D-Sorbitol <=> Sorbitol 6-phosphate. Reaction R05820: Protein N(pi)-phospho-L-histidine + D-Sorbitol <=> Protein histidine + Sorbitol 6-phosphate [EC 2.7.1.198]. Catalysed by glucitol/sorbitol PTS system EIIA component (srlB, K02781); glucitol/sorbitol PTS system EIIB component (srlE, K02782); glucitol/sorbitol PTS system EIIC component (srlA, K02783).
- Sorbitol 6-phosphate <=> Sorbose 1-phosphate. Reaction R03234: Sorbitol 6-phosphate + NADP+ <=> Sorbose 1-phosphate + NADPH + H+ [EC 1.1.1.-]. Catalysed by L-sorbose 1-phosphate reductase (sorE, K19956).
- Sorbitol 6-phosphate <=> D-Fructose 6-phosphate. Reaction R07133: Sorbitol 6-phosphate + NAD+ <=> D-Fructose 6-phosphate + NADH + H+ [EC 1.1.1.140]. Catalysed by sorbitol-6-phosphate 2-dehydrogenase (srlD, K00068).
- Phenanthrene <=> (+)-cis-3,4-Dihydrophenanthrene-3,4-diol. Reaction R05843: Phenanthrene + NADH + H+ + Oxygen <=> (+)-cis-3,4-Dihydrophenanthrene-3,4-diol + NAD+ [EC 1.13.11.-]. Catalysed by PAH dioxygenase large subunit (nidA, K11943); PAH dioxygenase small subunit (nidB, K11944).
- (+)-cis-3,4-Dihydrophenanthrene-3,4-diol <=> Phenanthrene-3,4-diol. Reaction R04151: (+)-cis-3,4-Dihydrophenanthrene-3,4-diol + NAD+ <=> Phenanthrene-3,4-diol + NADH + H+ [EC 1.3.1.49]. Catalysed by cis-3,4-dihydrophenanthrene-3,4-diol dehydrogenase (phdE, K18257).
- Phenanthrene-3,4-diol <=> 2-Hydroxy-2H-benzo[h]chromene-2-carboxylate. Reaction R05650: Phenanthrene-3,4-diol + Oxygen <=> 2-Hydroxy-2H-benzo[h]chromene-2-carboxylate [EC 1.13.11.-]. Catalysed by extradiol dioxygenase (phdF, K11945).
- Reaction R05642: 2-Hydroxy-2H-benzo[h]chromene-2-carboxylate <=> cis-4-(1'-Hydroxynaphth-2'-yl)-2-oxobut-3-enoate [EC 5.1.2.-].
- Sialyl-Tn antigen <=> Tn antigen. Reaction R05911: CMP-N-acetylneuraminate + Tn antigen <=> CMP + Sialyl-Tn antigen [EC 2.4.3.3]. Catalysed by alpha-N-acetylgalactosaminide alpha-2,6-sialyltransferase (sialyltransferase 7A) (ST6GALNAC1, K03479).
- GT1aalpha <=> GD1a. Reaction R05945: CMP-N-acetylneuraminate + GD1a <=> CMP + GT1aalpha. Catalysed by N-acetylgalactosaminide alpha-2,6-sialyltransferase (sialyltransferase 7F) (ST6GALNAC6, K03376).
- GQ1balpha <=> GT1b. Reaction R05951: CMP-N-acetylneuraminate + GT1b <=> CMP + GQ1balpha. Catalysed by N-acetylgalactosaminide alpha-2,6-sialyltransferase (sialyltransferase 7F) (ST6GALNAC6, K03376).
- GD1a <=> GM1b. Reaction R05959: CMP-N-acetylneuraminate + GM1b <=> CMP + GD1a [EC 2.4.3.7]. Catalysed by N-acetylgalactosaminide alpha-2,6-sialyltransferase (sialyltransferase 7C) (ST6GALNAC3, K03373); N-acetylgalactosaminide alpha-2,6-sialyltransferase (sialyltransferase 7D) (ST6GALNAC4, K03374); N-acetylgalactosaminide alpha-2,6-sialyltransferase (sialyltransferase 7E) (ST6GALNAC5, K03375); N-acetylgalactosaminide alpha-2,6-sialyltransferase (sialyltransferase 7F) (ST6GALNAC6, K03376).
- Forssman antigen <=> Globoside. Reaction R05965: UDP-N-acetyl-D-galactosamine + Globoside <=> UDP + Forssman antigen [EC 2.4.1.88]. Catalysed by globoside alpha-N-acetylgalactosaminyltransferase (GBGT1, K00722).
- Forssman antigen <=> Globoside. Reaction R05966: H2O + Forssman antigen <=> N-Acetyl-D-galactosamine + Globoside [EC 3.2.1.49]. Catalysed by alpha-N-acetylgalactosaminidase (NAGA, K01204).
- Globo-H <=> Galactosylgloboside. Reaction R05968: GDP-L-fucose + Galactosylgloboside <=> GDP + Globo-H [EC 2.4.1.69]. Catalysed by galactoside 2-L-fucosyltransferase 1/2 (FUT1_2, K00718).
- Sialyl-3-paragloboside <=> IV3NeuAc,III3Fuc-nLc4Cer. Reaction R06075: GDP-L-fucose + Sialyl-3-paragloboside <=> GDP + IV3NeuAc,III3Fuc-nLc4Cer [EC 2.4.1.65, 2.4.1.-]. Catalysed by galactoside 3(4)-fucosyltransferase 3 (FUT3, K00716); galactoside alpha-1,3-fucosyltransferase 4 (FUT4, K07632); galactoside alpha-1,3-fucosyltransferase 5 (FUT5, K07633); galactoside alpha-1,3-fucosyltransferase 6 (FUT6, K07634); galactoside alpha-1,3-fucosyltransferase 7 (FUT7, K07635).
- (R)-Limonene <=> Geranyl diphosphate. Reaction R06120: Geranyl diphosphate <=> (R)-Limonene + Diphosphate [EC 4.2.3.20]. Catalysed by (R)-limonene synthase (K15096).
- Fuc-Lc4Cer <=> Lc4Cer. Reaction R06155: GDP-L-fucose + Lc4Cer <=> GDP + Fuc-Lc4Cer [EC 2.4.1.65]. Catalysed by galactoside 3(4)-fucosyltransferase 3 (FUT3, K00716).
- Type IA glycolipid <=> ALeb glycolipid. Reaction R06162: GDP-L-fucose + Type IA glycolipid <=> GDP + ALeb glycolipid [EC 2.4.1.65]. Catalysed by galactoside 3(4)-fucosyltransferase 3 (FUT3, K00716).
- Type IA glycolipid <=> IV2Fuc-Lc4Cer. Reaction R06167: UDP-N-acetyl-D-galactosamine + IV2Fuc-Lc4Cer <=> UDP + Type IA glycolipid [EC 2.4.1.40]. Catalysed by histo-blood group ABO system transferase (ABO, K00709).
- L-Allothreonine <=> Glycine. Reaction R06171: L-Allothreonine <=> Glycine + Acetaldehyde [EC 4.1.2.48, 4.1.2.49]. Catalysed by threonine aldolase (ltaE, THA, K01620); L-allo-threonine aldolase (ltaA, K20801).
- (R,R)-Tartaric acid <=> 2-Hydroxy-3-oxosuccinate. Reaction R06180: (R,R)-Tartaric acid + NAD+ <=> 2-Hydroxy-3-oxosuccinate + NADH + H+ [EC 1.1.1.93]. Catalysed by tartrate dehydrogenase/decarboxylase / D-malate dehydrogenase (ttuC, dmlA, K07246).
- Type II A antigen <=> IV2Fuc-nLc4Cer. Reaction R06187: UDP-N-acetyl-D-galactosamine + IV2Fuc-nLc4Cer <=> UDP + Type II A antigen [EC 2.4.1.40]. Catalysed by histo-blood group ABO system transferase (ABO, K00709).
- Type II A antigen <=> Gal-TypeIIA glycolipid. Reaction R06198: UDP-D-galactose + Type II A antigen <=> UDP + Gal-TypeIIA glycolipid [EC 2.4.1.-].
- Gal-TypeIIA glycolipid <=> Type IIIH glycolipid. Reaction R06031: GDP-L-fucose + Gal-TypeIIA glycolipid <=> GDP + Type IIIH glycolipid [EC 2.4.1.69]. Catalysed by galactoside 2-L-fucosyltransferase 1/2 (FUT1_2, K00718).
- Type IIIH glycolipid <=> Type IIIA glycolipid. Reaction R06197: UDP-N-acetyl-D-galactosamine + Type IIIH glycolipid <=> UDP + Type IIIA glycolipid [EC 2.4.1.40]. Catalysed by histo-blood group ABO system transferase (ABO, K00709).
- 10-Deacetylbaccatin III <=> Baccatin III. Reaction R06311: 10-Deacetylbaccatin III + Acetyl-CoA <=> Baccatin III + CoA [EC 2.3.1.167]. Catalysed by 10-deacetylbaccatin III 10-O-acetyltransferase (DBAT, K12926).
- Baccatin III <=> 3'-N-Debenzoyl-2'-deoxytaxol. Reaction R08172: Baccatin III + beta-Phenylalanoyl-CoA <=> 3'-N-Debenzoyl-2'-deoxytaxol + CoA [EC 2.3.1.320, 2.3.2.-]. Catalysed by taxoid C-13 O-(3-amino-3-phenylpropanoyl)transferase (BAPT, K27849).
- 3'-N-Debenzoyl-2'-deoxytaxol <=> 3'-N-Debenzoyltaxol. Reaction R08173: 3'-N-Debenzoyl-2'-deoxytaxol + [Reduced NADPH---hemoprotein reductase] + Oxygen <=> 3'-N-Debenzoyltaxol + [Oxidized NADPH---hemoprotein reductase] + H2O [EC 1.14.14.193, 1.14.-.-]. Catalysed by taxol side chain-2'-hydroxylase (TB506, K28368).
- 3'-N-Debenzoyltaxol <=> Paclitaxel. Reaction R08171: 3'-N-Debenzoyltaxol + Benzoyl-CoA <=> Paclitaxel + CoA [EC 2.3.1.321, 2.3.1.-]. Catalysed by 3'-N-debenzoyltaxol N-benzoyltransferase (DBTNBT, K27850).
- Taxa-4(20),11(12)-dien-5alpha,13alpha-diol <=> 10-Deacetyl-2-debenzoylbaccatin III. Reaction R06318: 5,20-Epoxy-9-oxotaxa-11-en-4alpha-yl acetate <=> 10-Deacetyl-1-deoxybaccatin III.
- Kaempferol <=> Quercetin. Reaction R06538: Kaempferol + [Reduced NADPH---hemoprotein reductase] + Oxygen <=> Quercetin + [Oxidized NADPH---hemoprotein reductase] + H2O [EC 1.14.14.81, 1.14.14.82]. Catalysed by flavonoid 3'-monooxygenase (CYP75B1, K05280).
- (-)-Epicatechin <=> Cyanidin. Reaction R06542: (-)-Epicatechin + 2 NADP+ <=> Cyanidin + 2 NADPH + H+ [EC 1.3.1.77]. Catalysed by anthocyanidin reductase (ANR, K08695).
- Cyanidin <=> Leucocyanidin. Reaction R05036: Cyanidin + Succinate + CO2 + 2 H2O <=> Leucocyanidin + 2-Oxoglutarate + Oxygen + H+ [EC 1.14.20.4]. Catalysed by anthocyanidin synthase (ANS, K05277).
- Leucocyanidin <=> Taxifolin. Reaction R03636: Leucocyanidin + NADP+ <=> Taxifolin + NADPH + H+ [EC 1.1.1.219]. Catalysed by bifunctional dihydroflavonol 4-reductase/flavanone 4-reductase (DFR, K13082).
- Leucocyanidin <=> Taxifolin. Reaction R05723: Leucocyanidin + 2-Oxoglutarate + Oxygen <=> Taxifolin + Succinate + CO2 + H2O [EC 1.14.20.4]. Catalysed by anthocyanidin synthase (ANS, K05277).
- Ecgonine methyl ester <=> Cocaine. Reaction R06728: Cocaine + H2O <=> Ecgonine methyl ester + Benzoate [EC 3.1.1.1, 3.1.1.84]. Enzyme: carboxylesterase.
- 4-(1-Methyl-2-pyrrolidinyl)-3-oxobutanoate <=> Hygrine. Reaction R06732: 4-(1-Methyl-2-pyrrolidinyl)-3-oxobutanoate <=> Hygrine + CO2. Non-enzymatic.
- Reaction R06733: 4-(1-Methyl-2-pyrrolidinyl)-3-oxobutanoate <=> Tropinone. Catalysed by ecgonone synthase (CYP82M3, K25581).
- Quinate <=> 3-Dehydroquinate. Reaction R06846: Quinate + NADP+ <=> 3-Dehydroquinate + NADPH + H+ [EC 1.1.1.282]. Catalysed by quinate/shikimate dehydrogenase (ydiB, K05887).
- 4,4'-Dihydroxy-alpha-methylstilbene <=> 1,2-Bis(4-hydroxyphenyl)-2-propanol. Reaction R06885: 1,2-Bis(4-hydroxyphenyl)-2-propanol <=> 4,4'-Dihydroxy-alpha-methylstilbene + H2O [EC 4.2.1.-].
- 1,2-Bis(4-hydroxyphenyl)-2-propanol <=> Bisphenol A. Reaction R06883: Bisphenol A + NADH + H+ + Oxygen <=> 1,2-Bis(4-hydroxyphenyl)-2-propanol + NAD+ + H2O [EC 1.14.-.-].
- 4,4'-Dihydroxy-alpha-methylstilbene <=> 4'-Hydroxyacetophenone. Reaction R06886: 4,4'-Dihydroxy-alpha-methylstilbene + Oxygen <=> 4-Hydroxybenzaldehyde + 4'-Hydroxyacetophenone [EC 1.3.-.-].
- 4'-Hydroxyacetophenone <=> 4-Hydroxyphenyl acetate. Reaction R06892: 4'-Hydroxyacetophenone + NADPH + H+ + Oxygen <=> 4-Hydroxyphenyl acetate + NADP+ + H2O [EC 1.14.13.84]. Catalysed by 4-hydroxyacetophenone monooxygenase (hapE, K14520).
- Links 5,6-Epoxytetraene and Lipoxin A4. Reaction R07031: 5,6-Epoxytetraene + H2O <=> Lipoxin A4 [EC 3.3.2.-].
- Links 5,6-Epoxytetraene and Lipoxin B4. Reaction R07032: 5,6-Epoxytetraene + H2O <=> Lipoxin B4 [EC 3.3.2.-].
- 20-HETE <=> Arachidonate. Reaction R07041: Arachidonate + [Reduced NADPH---hemoprotein reductase] + Oxygen <=> 20-HETE + [Oxidized NADPH---hemoprotein reductase] + H2O [EC 1.14.14.80]. Catalysed by long-chain fatty acid omega-monooxygenase (CYP2U1, K07422); long-chain fatty acid omega-monooxygenase (CYP4A, K07425); phylloquinone omega-hydroxylase / docosahexaenoic acid omega-hydroxylase / leukotriene-B4 20-monooxygenase (CYP4F2_3, K17726).
- 11H-14,15-EETA <=> 15(S)-HPETE. Reaction R07043: 15(S)-HPETE <=> 11H-14,15-EETA [EC 1.14.14.1]. Catalysed by cytochrome P450 family 2 subfamily C (CYP2C, K07413); cytochrome P450 family 2 subfamily J (CYP2J, K07418); cytochrome P450 family 2 subfamily C8 (CYP2C8, K17718).
- 15(S)-HPETE <=> Arachidonate. Reaction R01593: Arachidonate + Oxygen <=> 15(S)-HPETE [EC 1.13.11.33]. Catalysed by arachidonate 15-lipoxygenase (ALOX15, K00460); arachidonate 15-lipoxygenase (second type) / 8-lipoxygenase (S-type) (ALOX15B, K08022); arachidonate 15-lipoxygenase (loxA, K19246).
- 15(S)-HPETE <=> (15S)-15-Hydroxy-5,8,11-cis-13-trans-eicosatetraenoate. Reaction R07035: 2 Glutathione + 15(S)-HPETE <=> Glutathione disulfide + (15S)-15-Hydroxy-5,8,11-cis-13-trans-eicosatetraenoate + H2O [EC 1.11.1.12]. Catalysed by phospholipid-hydroperoxide glutathione peroxidase (GPX4, K05361).
- Reaction R07042: 15(S)-HPETE <=> 15H-11,12-EETA [EC 1.14.14.1]. Catalysed by cytochrome P450 family 2 subfamily C (CYP2C, K07413); cytochrome P450 family 2 subfamily J (CYP2J, K07418); cytochrome P450 family 2 subfamily C8 (CYP2C8, K17718).
- 15H-11,12-EETA <=> 11,12,15-THETA. Reaction R07044: 15H-11,12-EETA + H2O <=> 11,12,15-THETA [EC 1.14.14.1]. Catalysed by cytochrome P450 family 2 subfamily J (CYP2J, K07418).
- 11H-14,15-EETA <=> 11,14,15-THETA. Reaction R07045: 11H-14,15-EETA + H2O <=> 11,14,15-THETA [EC 1.14.14.1]. Catalysed by cytochrome P450 family 2 subfamily J (CYP2J, K07418).
- 19(S)-HETE <=> Arachidonate. Reaction R07046: Arachidonate + [Reduced NADPH---hemoprotein reductase] + Oxygen <=> 19(S)-HETE + [Oxidized NADPH---hemoprotein reductase] + H2O [EC 1.14.14.1, 1.14.14.80, 1.14.14.-]. Catalysed by cytochrome P450 family 2 subfamily E1 (CYP2E1, K07415); cytochrome P450 family 2 subfamily J (CYP2J, K07418); long-chain fatty acid omega-monooxygenase (CYP2U1, K07422); long-chain fatty acid omega-monooxygenase (CYP4A, K07425); cytochrome P450 family 2 subfamily C19 (CYP2C19, K17721); cytochrome P450 family 4 subfamily F8 (CYP4F8, K17728).
- 9(10)-EpOME <=> Linoleate. Reaction R07055: Linoleate + Oxygen + NADPH + H+ <=> 9(10)-EpOME + NADP+ + H2O [EC 1.14.14.1, 1.14.14.-]. Catalysed by cytochrome P450 family 1 subfamily A2 (CYP1A2, K07409); cytochrome P450 family 2 subfamily C (CYP2C, K07413); cytochrome P450 family 2 subfamily E1 (CYP2E1, K07415); cytochrome P450 family 2 subfamily J (CYP2J, K07418); cytochrome P450 family 3 subfamily A (CYP3A, K07424); cytochrome P450 family 3 subfamily A4 (CYP3A4, K17689); cytochrome P450 family 2 subfamily C8 (CYP2C8, K17718); cytochrome P450 family 2 subfamily C9 (CYP2C9, K17719); cytochrome P450 family 2 subfamily C19 (CYP2C19, K17721).
- 12(13)-EpOME <=> Linoleate. Reaction R07056: Linoleate + Oxygen + NADPH + H+ <=> 12(13)-EpOME + NADP+ + H2O [EC 1.14.14.1, 1.14.14.-]. Catalysed by cytochrome P450 family 1 subfamily A2 (CYP1A2, K07409); cytochrome P450 family 2 subfamily C (CYP2C, K07413); cytochrome P450 family 2 subfamily E1 (CYP2E1, K07415); cytochrome P450 family 2 subfamily J (CYP2J, K07418); cytochrome P450 family 3 subfamily A (CYP3A, K07424); cytochrome P450 family 3 subfamily A4 (CYP3A4, K17689); cytochrome P450 family 2 subfamily C8 (CYP2C8, K17718); cytochrome P450 family 2 subfamily C9 (CYP2C9, K17719); cytochrome P450 family 2 subfamily C19 (CYP2C19, K17721).
- (6Z,9Z,12Z)-Octadecatrienoic acid <=> Linoleate. Reaction R07063: Linoleate + 2 Reduced ferredoxin + Oxygen + 2 H+ <=> (6Z,9Z,12Z)-Octadecatrienoic acid + 2 Oxidized ferredoxin + 2 H2O [EC 1.14.19.46]. Catalysed by sn-1 linoleoyl-lipid 6-desaturase (desD, K00508).
- D-Arabitol <=> D-Ribulose. Reaction R07134: D-Arabitol + NAD+ <=> D-Ribulose + NADH + H+ [EC 1.1.1.250]. Catalysed by D-arabinitol 2-dehydrogenase (ARD, K17738).
- D-Arabitol <=> D-Xylulose. Reaction R07143: D-Arabitol + NADP+ <=> D-Xylulose + NADPH + H+ [EC 1.1.1.287]. Catalysed by D-arabinitol dehydrogenase (NADP+) (ARD1, K17818).
- D-Arabitol <=> D-Ribulose. Reaction R07144: D-Arabitol + NADP+ <=> D-Ribulose + NADPH + H+ [EC 1.1.1.287]. Catalysed by D-arabinitol dehydrogenase (NADP+) (ARD1, K17818).
- D-Sorbitol <=> L-Sorbose. Reaction R07346: D-Sorbitol + NADP+ <=> L-Sorbose + NADPH + H+ [EC 1.1.1.289]. Catalysed by sorbose reductase (SOU1, K17742); sorbose reductase (sr, K19633).
- 1-(1-Alkenyl)-sn-glycero-3-phosphoethanolamine <=> O-1-Alk-1-enyl-2-acyl-sn-glycero-3-phosphoethanolamine. Reaction R07379: O-1-Alk-1-enyl-2-acyl-sn-glycero-3-phosphoethanolamine + H2O <=> 1-(1-Alkenyl)-sn-glycero-3-phosphoethanolamine + Carboxylate [EC 3.1.1.4]. Catalysed by secretory phospholipase A2 (PLA2G, SPLA2, K01047); phospholipase A1/A2 (pldA, K01058); phospholipase B1, membrane-associated (PLB1, PLB, K14621); TAG lipase / steryl ester hydrolase / phospholipase A2 / LPA acyltransferase (TGL4, K14674); cytosolic phospholipase A2 (PLA2G4, CPLA2, K16342); calcium-independent phospholipase A2 (PLA2G6, IPLA2, K16343); HRAS-like suppressor 3 (PLA2G16, K16817).
- 1-(1-Alkenyl)-sn-glycero-3-phosphoethanolamine <=> 1-(1-Alkenyl)-sn-glycerol. Reaction R07380: 1-(1-Alkenyl)-sn-glycero-3-phosphoethanolamine + H2O <=> 1-(1-Alkenyl)-sn-glycerol + Ethanolamine phosphate [EC 3.1.4.-]. Catalysed by ectonucleotide pyrophosphatase/phosphodiesterase family member 6 (ENPP6, K08743).
- 1-(1-Alkenyl)-sn-glycero-3-phosphoethanolamine <=> 1-(1-Alkenyl)-sn-glycero-3-phosphate. Reaction R07388: 1-(1-Alkenyl)-sn-glycero-3-phosphoethanolamine + H2O <=> 1-(1-Alkenyl)-sn-glycero-3-phosphate + Ethanolamine [EC 3.1.4.39]. Catalysed by ectonucleotide pyrophosphatase/phosphodiesterase family member 2 (ENPP2, K01122); lysophospholipase D (GDPD1_3, GDE4_7, K22387).
- 1-(1-Alkenyl)-sn-glycero-3-phosphate <=> 2-Acyl-1-(1-alkenyl)-sn-glycero-3-phosphate. Reaction R07382: 1-(1-Alkenyl)-sn-glycero-3-phosphate + Acyl-CoA <=> 2-Acyl-1-(1-alkenyl)-sn-glycero-3-phosphate + CoA [EC 2.3.1.-].
- 3-Dehydroteasterone <=> Teasterone. Reaction R07444: Teasterone <=> 3-Dehydroteasterone [EC 1.14.-.-]. Catalysed by steroid 3-oxidase (CYP90D2, D2, K09589).
- Teasterone <=> Cathasterone. Reaction R07431: Cathasterone + Oxygen + Reduced acceptor <=> Teasterone + H2O + Acceptor [EC 1.14.-.-]. Catalysed by 3-epi-6-deoxocathasterone 23-monooxygenase (CYP90C1, ROT3, K12637); 3-epi-6-deoxocathasterone 23-monooxygenase (CYP90D1, K12638).
- Cathasterone <=> 6-Oxocampestanol. Reaction R07430: 6-Oxocampestanol + Oxygen + NADPH <=> Cathasterone + NADP+ + H2O [EC 1.14.13.-]. Catalysed by steroid 22S-hydroxylase (CYP90B, DWF4, K09587).
- Campestanol <=> 6-Deoxocathasterone. Reaction R07454: Campestanol + Oxygen + [Reduced NADPH---hemoprotein reductase] <=> 6-Deoxocathasterone + [Oxidized NADPH---hemoprotein reductase] + H2O [EC 1.14.14.178, 1.14.13.-]. Catalysed by steroid 22S-hydroxylase (CYP90B, DWF4, K09587); steroid 22S-hydroxylase (CYP724, D11, K12639).
- Campestanol <=> 5alpha-Campestan-3-one. Reaction R07466: 5alpha-Campestan-3-one <=> Campestanol.
- Reaction R07469: 3-Dehydroteasterone <=> Typhasterol.
- Typhasterol <=> Castasterone. Reaction R07470: Typhasterol + NADPH + H+ + Oxygen <=> Castasterone + NADP+ + H2O [EC 1.14.-.-]. Catalysed by typhasterol/6-deoxotyphasterol 2alpha-hydroxylase (CYP92A6, K20623).
- Brassinolide <=> Castasterone. Reaction R07471: Castasterone + [Reduced NADPH---hemoprotein reductase] + Oxygen <=> Brassinolide + [Oxidized NADPH---hemoprotein reductase] + 2 H2O [EC 1.14.14.180, 1.14.-.-]. Catalysed by brassinosteroid 6-oxygenase / brassinolide synthase (CYP85A2, BR6OX2, K12640); brassinosteroid 6-oxygenase / brassinolide synthase (CYP85A3, K25959).
- Abscisic acid glucose ester <=> Abscisate. Reaction R07575: Abscisate + UDP-glucose <=> Abscisic acid glucose ester + UDP [EC 2.4.1.263]. Catalysed by abscisate beta-glucosyltransferase (AOG, K14595).
- Anthracene <=> Anthracene-cis-1,2-dihydrodiol. Reaction R07704: Anthracene + Oxygen + NADH + H+ <=> Anthracene-cis-1,2-dihydrodiol + NAD+ [EC 1.14.12.12]. Catalysed by naphthalene 1,2-dioxygenase ferredoxin component (nahAb, nagAb, K14578); naphthalene 1,2-dioxygenase subunit alpha (nahAc, ndoB, K14579); naphthalene 1,2-dioxygenase subunit beta (nahAd, ndoC, K14580); naphthalene 1,2-dioxygenase ferredoxin reductase component (nahAa, nagAa, K14581).
- Anthracene-cis-1,2-dihydrodiol <=> 1,2-Anthracenediol. Reaction R07705: Anthracene-cis-1,2-dihydrodiol + NAD+ <=> 1,2-Anthracenediol + NADH + H+ [EC 1.3.1.29]. Catalysed by cis-1,2-dihydro-1,2-dihydroxynaphthalene/dibenzothiophene dihydrodiol dehydrogenase (nahB, doxE, K14582).
- 1,2-Anthracenediol <=> 4-(3-Hydroxy-2-naphthyl)-2-oxobut-3-enoic acid. Reaction R07701: 1,2-Anthracenediol + Oxygen <=> 4-(3-Hydroxy-2-naphthyl)-2-oxobut-3-enoic acid [EC 1.13.11.-].
- Links 4-(3-Hydroxy-2-naphthyl)-2-oxobut-3-enoic acid and Pyruvate. Reaction R07692: 4-(3-Hydroxy-2-naphthyl)-2-oxobut-3-enoic acid + 2 H2O <=> 3-Hydroxy-2-naphthoate + Pyruvate.
- Daidzin <=> Daidzein. Reaction R07720: Daidzein + UDP-glucose <=> Daidzin + UDP [EC 2.4.1.170]. Catalysed by isoflavone 7-O-glucosyltransferase (IF7GT, K13263).
- (R)-Lipoate <=> Lipoyl-AMP. Reaction R07770: ATP + (R)-Lipoate <=> Diphosphate + Lipoyl-AMP [EC 6.3.1.20]. Catalysed by lipoate---protein ligase (lplA, lplJ, K03800); medium-chain acyl-CoA ligase / lipoate-activating enzyme (ACSM1, LAE, K23756).
- Lipoyl-AMP <=> Enzyme N6-(lipoyl)lysine. Reaction R12435: Dihydrolipoyl-AMP + Lipoyl-carrier protein E2 <=> Enzyme N6-(lipoyl)lysine + AMP + 2 H+. Catalysed by lipoyl-AMP:Nepsilon-lysine lipoyltransferase / lipoyl(octanoyl) transferase (lipL2, lplA2, K23763).
- 2-Fluorobenzoate <=> 2-Fluorocyclohexadiene-cis,cis-1,2-diol-1-carboxylate. Reaction R08100: 2-Fluorobenzoate + NADH + H+ + Oxygen <=> 2-Fluorocyclohexadiene-cis,cis-1,2-diol-1-carboxylate + NAD+ [EC 1.14.12.10]. Catalysed by benzoate/toluate 1,2-dioxygenase subunit alpha (benA-xylX, K05549); benzoate/toluate 1,2-dioxygenase subunit beta (benB-xylY, K05550); benzoate/toluate 1,2-dioxygenase reductase component (benC-xylZ, K05784).
- Reaction R08122: 2-Fluorocyclohexadiene-cis,cis-1,2-diol-1-carboxylate <=> Catechol [EC 1.3.1.-].
- 3-Fluorobenzoate <=> 5-Fluorocyclohexadiene-cis,cis-1,2-diol-1-carboxylate. Reaction R08109: 3-Fluorobenzoate + NADH + H+ + Oxygen <=> 5-Fluorocyclohexadiene-cis,cis-1,2-diol-1-carboxylate + NAD+ [EC 1.14.12.10]. Catalysed by benzoate/toluate 1,2-dioxygenase subunit alpha (benA-xylX, K05549); benzoate/toluate 1,2-dioxygenase subunit beta (benB-xylY, K05550); benzoate/toluate 1,2-dioxygenase reductase component (benC-xylZ, K05784).
- 5-Fluorocyclohexadiene-cis,cis-1,2-diol-1-carboxylate <=> 4-Fluorocatechol. Reaction R08112: 5-Fluorocyclohexadiene-cis,cis-1,2-diol-1-carboxylate + NAD+ <=> 4-Fluorocatechol + NADH + CO2 + H+ [EC 1.3.1.25]. Catalysed by dihydroxycyclohexadiene carboxylate dehydrogenase (benD-xylL, K05783).
- 4-Fluorocatechol <=> 3-Fluoro-cis,cis-muconate. Reaction R08115: 4-Fluorocatechol + Oxygen <=> 3-Fluoro-cis,cis-muconate [EC 1.13.11.1]. Catalysed by catechol 1,2-dioxygenase (catA, K03381).
- Reaction R08116: 3-Fluoro-cis,cis-muconate <=> 4-Fluoromuconolactone [EC 5.5.1.1]. Catalysed by muconate cycloisomerase (catB, K01856).
- 4-Fluoromuconolactone <=> 2-Maleylacetate. Reaction R08121: 4-Fluoromuconolactone + H2O <=> 2-Maleylacetate + Hydrofluoric acid [EC 3.1.1.45]. Catalysed by carboxymethylenebutenolidase (clcD, K01061).
- 4-Fluorobenzoate <=> 4-Fluorocyclohexadiene-cis,cis-1,2-diol-1-carboxylate. Reaction R08110: 4-Fluorobenzoate + NADH + H+ + Oxygen <=> 4-Fluorocyclohexadiene-cis,cis-1,2-diol-1-carboxylate + NAD+ [EC 1.14.12.10]. Catalysed by benzoate/toluate 1,2-dioxygenase subunit alpha (benA-xylX, K05549); benzoate/toluate 1,2-dioxygenase subunit beta (benB-xylY, K05550); benzoate/toluate 1,2-dioxygenase reductase component (benC-xylZ, K05784).
- 4-Fluorocyclohexadiene-cis,cis-1,2-diol-1-carboxylate <=> 4-Fluorocatechol. Reaction R08113: 4-Fluorocyclohexadiene-cis,cis-1,2-diol-1-carboxylate + NAD+ <=> 4-Fluorocatechol + NADH + CO2 + H+ [EC 1.3.1.25]. Catalysed by dihydroxycyclohexadiene carboxylate dehydrogenase (benD-xylL, K05783).
- Glutathionylspermidine <=> Trypanothione. Reaction R08350: Trypanothione + H2O <=> Glutathione + Glutathionylspermidine [EC 3.5.1.-]. Catalysed by trypanothione synthetase/amidase (TRYS, K01833).
- N-Acetyl-D-galactosamine <=> N-Acetyl-D-galactosamine 6-phosphate. Reaction R08366: N-Acetyl-D-galactosamine + Protein N(pi)-phospho-L-histidine <=> N-Acetyl-D-galactosamine 6-phosphate + Protein histidine [EC 2.7.1.-]. Catalysed by N-acetylgalactosamine PTS system EIIA component (agaF, K02744); N-acetylgalactosamine PTS system EIIB component (agaV, K02745); N-acetylgalactosamine PTS system EIIC component (agaW, K02746); N-acetylgalactosamine PTS system EIID component (agaE, K02747).
- N-Acetyl-D-galactosamine 6-phosphate <=> D-Galactosamine 6-phosphate. Reaction R05168: N-Acetyl-D-galactosamine 6-phosphate + H2O <=> D-Galactosamine 6-phosphate + Acetate [EC 3.5.1.-]. Catalysed by N-acetylgalactosamine-6-phosphate deacetylase (agaA, K02079).
- D-Galactosamine <=> D-Galactosamine 6-phosphate. Reaction R08367: D-Galactosamine + Protein N(pi)-phospho-L-histidine <=> D-Galactosamine 6-phosphate + Protein histidine [EC 2.7.1.-]. Catalysed by N-acetylgalactosamine PTS system EIIA component (agaF, K02744); galactosamine PTS system EIIB component (agaB, K10984); galactosamine PTS system EIIC component (agaC, K10985); galactosamine PTS system EIID component (agaD, K10986).
- 9-cis-Retinol <=> 9-cis-Retinal. Reaction R08382: 9-cis-Retinol + NAD+ <=> 9-cis-Retinal + NADH + H+ [EC 1.1.1.315]. Catalysed by 11-cis-retinol dehydrogenase / 3alpha-hydroxysteroid dehydrogenase (RDH5, K00061).
- 9-cis-Retinal <=> 9-cis-Retinoic acid. Reaction R08384: 9-cis-Retinal + Oxygen + H2O <=> 9-cis-Retinoic acid + Hydrogen peroxide [EC 1.2.3.1]. Catalysed by aldehyde oxidase (AOX, K00157).
- 9-cis-Retinal <=> 9-cis-Retinoic acid. Reaction R08385: 9-cis-Retinal + NAD+ + H2O <=> 9-cis-Retinoic acid + NADH + H+ [EC 1.2.1.36]. Catalysed by retinal dehydrogenase (ALDH1A, K07249).
- 9-cis-Retinol <=> 9-cis-Retinal. Reaction R08383: 9-cis-Retinol + NADP+ <=> 9-cis-Retinal + NADPH + H+ [EC 1.1.1.-]. Catalysed by dehydrogenase/reductase SDR family member 4 (DHRS4, K11147); dehydrogenase/reductase SDR family member 4-like protein 2 (DHRS4L2, K11148); retinol dehydrogenase 11 (RDH11, K11152); retinol dehydrogenase 12 (RDH12, K11153).
- Ecgonine methyl ester <=> Cocaine. Reaction R08430: Ecgonine methyl ester + Benzoyl-CoA <=> Cocaine + CoA [EC 2.3.1.334, 2.3.1.-]. Catalysed by cocaine synthase (K28301).
- Tropine <=> Littorine. Reaction R08432: Tropine + Phenyllactylglucose <=> Littorine + D-Glucose [EC 2.4.1.400, 2.3.1.-]. Catalysed by littorine synthase (LS, K25583).
- Littorine <=> Hyoscyamine aldehyde. Reaction R12954: Littorine + [Reduced NADPH---hemoprotein reductase] + Oxygen <=> Hyoscyamine aldehyde + [Oxidized NADPH---hemoprotein reductase] + 2 H2O [EC 1.14.14.195]. Catalysed by littorine mutase (CYP80F1, K25584).
- Reaction R08434: Hyoscyamine aldehyde <=> L-Hyoscyamine. Catalysed by hyoscyamine dehydrogenase (HDH, K25998).
- L-Hyoscyamine <=> (6S)-Hydroxyhyoscyamine. Reaction R03812: L-Hyoscyamine + 2-Oxoglutarate + Oxygen <=> (6S)-Hydroxyhyoscyamine + Succinate + CO2 [EC 1.14.11.11]. Catalysed by hyoscyamine (6S)-dioxygenase / 6beta-hydroxyhyoscyamine epoxidase (H6H, K12692).
- (6S)-Hydroxyhyoscyamine <=> Scopolamine. Reaction R03737: (6S)-Hydroxyhyoscyamine + 2-Oxoglutarate + Oxygen <=> Scopolamine + Succinate + CO2 + H2O [EC 1.14.20.13]. Catalysed by hyoscyamine (6S)-dioxygenase / 6beta-hydroxyhyoscyamine epoxidase (H6H, K12692).
- 5alpha-Pregnane-3,20-dione <=> Allopregnanolone. Reaction R08957: 5alpha-Pregnane-3,20-dione + NADPH + H+ <=> Allopregnanolone + NADP+ [EC 1.1.1.213]. Catalysed by 3alpha-hydroxysteroid 3-dehydrogenase (AKR1C2, K00089); aldo-keto reductase family 1 member C3 (AKR1C3, K04119).
- Allopregnanolone <=> 5alpha-Pregnane-3alpha,17alpha-diol-20-one. Reaction R13213: Allopregnanolone + [Reduced NADPH---hemoprotein reductase] + Oxygen <=> 5alpha-Pregnane-3alpha,17alpha-diol-20-one + [Oxidized NADPH---hemoprotein reductase] + H2O [EC 1.14.14.19]. Catalysed by steroid 17alpha-monooxygenase / 17alpha-hydroxyprogesterone deacetylase (CYP17A, K00512).
- 5alpha-Pregnan-20alpha-ol-3-one <=> 5alpha-Pregnane-3alpha,20alpha-diol. Reaction R08960: 5alpha-Pregnan-20alpha-ol-3-one + NADPH + H+ <=> 5alpha-Pregnane-3alpha,20alpha-diol + NADP+ [EC 1.1.1.213]. Catalysed by 3alpha-hydroxysteroid 3-dehydrogenase (AKR1C2, K00089); aldo-keto reductase family 1 member C3 (AKR1C3, K04119).
- 5alpha-Pregnane-3alpha,20alpha-diol <=> Allopregnanolone. Reaction R08959: 5alpha-Pregnane-3alpha,20alpha-diol + NADP+ <=> Allopregnanolone + NADPH + H+ [EC 1.1.1.149]. Catalysed by 20alpha/3alpha-hydroxysteroid dehydrogenase / dihydrodiol dehydrogenase (AKR1C1, K00212); 20alpha-hydroxysteroid dehydrogenase (K05295).
